Nxn (MGI:MGI:109331)
Organism: Mus musculus
Type: Gene Ontology causal activity model

Annotated activities:
- Nxn has thioredoxin-disulfide reductase (NADPH) activity [direct assay: PMID 9119370]
Other statements:
- Nxn (located in nucleus) [direct assay: PMID 9119370]